CIRSR (corepressor interacting with RBPJ, 1)
Signalling relations curated in SPIKE. Organism: Homo sapiens.

- Interacts with: RBPJ [PMID 9874765]; U2AF1 (Y2H) [PMID 15652350]; SRSF1 (Y2H) [PMID 15652350]; SAP30 [PMID 9874765]; HDAC1 [PMID 9874765]; HDAC2 [PMID 9874765]